One subsystem of iCN900, a genome-scale metabolic model of Clostridioides difficile 630: 19 reactions and 25 genes.

- D-Erythrose 4-phosphate + H2O + Phosphoenolpyruvate → 2-Dehydro-3-deoxy-D-arabino-heptonate 7-phosphate + Phosphate in the cytosol. 3-deoxy-D-arabino-heptulosonate 7-phosphate synthetase (EC 2.5.1.54), encoded by aroF [CD630_14530] or aroF1 [CD630_18320].
- 2-Dehydro-3-deoxy-D-arabino-heptonate 7-phosphate → 3-Dehydroquinate + Phosphate in the cytosol. 3-dehydroquinate synthase (EC 4.2.3.4), encoded by aroB [CD630_18330].
- 3-Dehydroquinate → 3-Dehydroshikimate + H2O in the cytosol. 3-dehydroquinate dehydratase, irreversible (EC 4.2.1.10), encoded by aroD [CD630_22170] or clpB [CD630_20200] or CD630_36410.
- 3-Dehydroshikimate + H+ + NADPH → NADP+ + Shikimate in the cytosol. Shikimate dehydrogenase (EC 1.1.1.25, 1.1.1.282), encoded by aroE2 [CD630_27080] or CD630_270801 or aroE1 [CD630_18370].
- ATP + Shikimate → ADP + H+ + Shikimate 5-phosphate in the cytosol. Shikimate kinase (EC 2.7.1.71), encoded by aroK [CD630_18380].
- Phosphoenolpyruvate + Shikimate 5-phosphate → 5-O-(1-Carboxyvinyl)-3-phosphoshikimate + Phosphate in the cytosol. 3-phosphoshikimate 1-carboxyvinyltransferase (EC 2.5.1.19), encoded by aroA [CD630_18340].
- 5-O-(1-Carboxyvinyl)-3-phosphoshikimate → Chorismate + Phosphate in the cytosol. Chorismate synthase (EC 4.2.3.5), encoded by aroC [CD630_18350].
- Chorismate → Prephenate in the cytosol. Chorismate mutase (EC 5.4.99.5), encoded by pheA [CD630_18360].
- NAD+ + Prephenate → 3-(4-Hydroxyphenyl)pyruvate + CO2 + NADH in the cytosol. Prephenate dehydrogenase (EC 1.3.1.12), encoded by tyrC [CD630_18390].
- 3-(4-Hydroxyphenyl)pyruvate + H+ ⇌ 4-Hydroxyphenylacetaldehyde + CO2 in the cytosol. C4HP, encoded by CD630_19930.
- 4-Hydroxyphenylacetaldehyde + H2O + NAD+ ⇌ 4-Hydroxyphenylacetate + 2 H+ + NADH in the cytosol. Aldehyde dehydrogenase  4 hydroxyphenylacetaldehyde  NAD (EC 1.2.1.53), encoded by aldH [CD630_22060].
- 4-Hydroxyphenylacetate + H+ → CO2 + 4-methylphenol in the cytosol. HPH4CL, encoded by CD630_01540 and CD630_01530 and CD630_01550.
- H+ + Prephenate → CO2 + H2O + Phenylpyruvate in the cytosol. Prephenate dehydratase (EC 4.2.1.91, 4.2.1.51), encoded by pheA [CD630_18360].
- 2-Oxoglutarate + L-Phenylalanine ⇌ L-Glutamate + Phenylpyruvate in the cytosol. Phenylalanine transaminase (EC 2.6.1.57, 2.6.1.5, 2.6.1.9, 2.6.1.1), encoded by aspC [CD630_01070] or aspB [CD630_13390] or CD630_28280 or hisC [CD630_15490] or hisC [CD630_22000].
- L-Glutamate + H+ + Prephenate → L-Arogenate + 2-Oxoglutarate in the cytosol. Prephenate transaminase, no gene assigned.
- L-Arogenate ⇌ CO2 + H2O + L-Phenylalanine in the cytosol. L-Arogenate hydro-lyase (EC 4.2.1.91, 4.2.1.51), encoded by pheA [CD630_18360].
- L-Arogenate + NAD+ → CO2 + H+ + NADH + L-Tyrosine in the cytosol. ARNO, encoded by tyrC [CD630_18390].
- 3-Dehydroshikimate + H+ + NADH → NAD+ + Shikimate in the cytosol. SKDH_1, encoded by aroE2 [CD630_27080] or CD630_270801.
- 2 Oxoadipate + CoA + 5 H+ + NAD+ ⇌ CO2 + Glutaryl-CoA + NADH in the cytosol. O2XOADOX, encoded by CD630_07230 and acoL [CD630_00390].

Subsystem: Phenylalanine, tyrosine and tryptophan biosynthesis